MNXR168075: reaction in the MetaNetX namespace

Reaction: 3-oxododecanoyl-[ACP] + NADPH = (3R)-hydroxydodecanoyl-[ACP] + NADP(+)
Not balanced or not checked.

The same reaction in each source database:
- Rhea 41872: 3-oxododecanoyl-[ACP] + NADPH + H(+) = (3R)-hydroxydodecanoyl-[ACP] + NADP(+)
